GADD45G (Homo sapiens): relations recorded in Comparative Toxicogenomics Database
Pathway Commons computed the links between genes from records about chemicals. Many just mean that two genes share a chemical or a treatment in the cited papers.

GADD45G catalyses a step that precedes the step catalysed by IL1B [PMID 23313378].
GADD45G changes the state of ATP5PF [PMID 15949477, 23313378]; BCL2 [PMID 17136320, 23313378]; BID [PMID 19464277, 23313378, 23660334]; CASP3 [PMID 19464277, 23313378, 23660334, 26884717]; IL2 [PMID 22429591, 23313378]; MMP2 [PMID 11929863, 17561096, 23313378]; PARP1 [PMID 23313378, 24100277]; PRNP [PMID 19697239, 23313378]; PTK2 [PMID 16124896, 17888894, 19464277, 22440610, 22710416, 23313378 and 2 more]; TP53 [PMID 17136320, 22886373, 23313378].
GADD45G controls consumption of ethanol [PMID 23313378].
GADD45G controls production of reactive oxygen species [PMID 23313378].
GADD45G has its expression controlled by NEXN-AS1 [PMID 31878059]; NOG [PMID 27188386]; NR1I3; TOP2A [PMID 23824011]; TP53 [PMID 36634904].
GADD45G is affected by 17beta-estradiol [PMID 15598610, 19484750, 20826375, 22574217, 25210133, 32145629]; 17beta-hydroxy-5alpha-androstan-3-one [PMID 29581250]; 2,3,7,8-tetrachlorodibenzodioxine [PMID 21570461, 22298810, 28922406, 34747641]; CGP 52608 [PMID 28238834]; Copper [PMID 20971185]; Glyphosate [PMID 31295307, 34850229]; N(alpha)-methyl-L-tryptophan [PMID 31054353]; N-acetyl-L-cysteine [PMID 23313378]; N-methyl-4-phenylpyridinium [PMID 24810058]; Resveratrol [PMID 23681230]; Salinomycin [PMID 35914560]; Xanthatin [PMID 21568272, 23313378, 23824011]; acrylamide [PMID 28959563, 32763439]; aflatoxin B1 [PMID 22100608, 33354967]; aldehyde [PMID 25014914]; all-trans-retinoic acid [PMID 23724009]; amiodarone [PMID 19774075]; aristolochic acid A [PMID 33212167]; benzo[a]pyrene [PMID 27901495]; biphenyl-4-amine [PMID 24857880]; bis(2-chloroethyl) sulfide [PMID 33491125]; bis(2-ethylhexyl) phthalate [PMID 31163220]; bisphenol A [PMID 30352284]; bortezomib [PMID 17898295]; butanal [PMID 26079696].
GADD45G is affected by cadmium atom [PMID 22562489, 31738976]; cadmium dichloride [PMID 12160620, 19010381]; calcitriol [PMID 21592394, 35914560]; camptothecin [PMID 24792648]; cannabidiol [PMID 36519830]; carbamazepine [PMID 25979313]; cisplatin [PMID 33545341]; copper(II) oxide [PMID 22077320]; copper(II) sulfate [PMID 19549813]; cyclosporin A [PMID 20106945, 27989131]; diethyl maleate [PMID 33545341]; dorsomorphin [PMID 27188386]; doxorubicin [PMID 16404146, 21557330, 36634904]; ethanol [PMID 19167417, 31059573]; febuxostat [PMID 35866629]; fenpyroximate [PMID 33512557]; fonofos [PMID 22847954]; gefitinib [PMID 16685379]; genistein [PMID 23019147, 24967385, 29458080]; iron dichloride [PMID 35984750]; methotrexate [PMID 21678067]; methylisothiazolinone [PMID 31629900]; methylmercury chloride [PMID 23458150, 28001369, 31878059]; myristicin [PMID 24792648]; ochratoxin A [PMID 30763683].
GADD45G is affected by panobinostat [PMID 23681230]; parathion [PMID 22847954]; pentanal [PMID 26079696]; perfluorononanoic acid [PMID 32588087]; perfluorooctane-1-sulfonic acid [PMID 19162173, 32588087]; phenylmercury acetate [PMID 26272509, 27188386]; propanal [PMID 26079696]; silicon dioxide [PMID 25351596, 29341224]; sodium arsenite [PMID 26535918]; sorafenib [PMID 26172295]; sunitinib [PMID 31533062]; terbufos [PMID 22847954]; testosterone [PMID 21592394, 21669218]; thapsigargin [PMID 29453283]; thimerosal [PMID 16870260]; triclosan [PMID 30510588]; tunicamycin [PMID 29453283, 33545341]; valproic acid [PMID 15901671, 21427059, 23179753, 24383497]; zoledronic acid [PMID 24714768].
GADD45G is in a complex with CEBPD; RELA; RORA; STAT3.